Relations of Homo sapiens ADAMTSL4-AS1 in Comparative Toxicogenomics Database, through Pathway Commons

ADAMTSL4-AS1 is affected by (-)-epigallocatechin 3-gallate [PMID 22079256]; aristolochic acid A [PMID 33212167]; potassium chromate [PMID 22079256]; prothioconazole [PMID 35048155]; sodium arsenite [PMID 29301061].